agarose degradation

Organisms with evidence: Vibrio sp. JT0107, Zobellia galactanivorans
Source: MetaCyc

Identifier: PWY-6816
Pathway class: Polysaccharide Degradation
Expected taxonomic range: Bacteria

Steps:
1. an agarose + H2O => a neoagaro-oligosaccharide (EC 3.2.1.81; 3.2.1.81-RXN)
   enzyme: β-agarase [Vibrio sp. JT0107], encoded by agaA (P48839)
   enzyme: β-agarase [Zobellia galactanivorans], encoded by agaA (zobellia_4203), agaB (zobellia_3573)
2. a neoagaro-oligosaccharide + H2O => 3,6-anhydro-α-L-galactopyranose + agarobiose + D-galactopyranose (EC 3.2.1.159; 3.2.1.159-RXN)
   enzyme: α-neoagaro-oligosaccharide hydrolase, gene not recorded (protein α-neoagaro-oligosaccharide hydrolase subunit)
   enzyme: neoagaro-oligosaccharide 1,3-α-3,6-anhydro-L-galactosidase [Zobellia galactanivorans], encoded by ahgA (F0V1E3)
   enzyme: alpha-neoagaro-oligosaccharide hydrolase [Vibrio sp. JT0107], encoded by ahgA

Genes (3): agaA, agaB, ahgA
